Organism: Rattus norvegicus
Source: CORUM
Cell line: nervous tissue
Purification: coimmunoprecipitation
Reference: PMID 14600269

Subunits (3):
- Dtna (dystrobrevin, alpha): Dystrobrevin
- Dtnb (dystrobrevin, beta): Dystrobrevin beta
- Kif5a (kinesin family member 5A): Kinesin heavy chain isoform 5A

Complex: Kif5a-Dtnb-Dtna complex
The authors suggest that the interaction between dystrobrevins and Kif5a/b might be important for the transport of components of the DPC to the neuronal membrane.
Functions: intracellular protein transport; protein targeting; protein transport; movement of cell or subcellular component
